Organism: Schizosaccharomyces pombe (strain 972 / ATCC 24843) (Fission yeast)

Sub-pathway: (4-hydroxyphenyl)pyruvate from prephenate (NADP(+) route)
Step 1 of 1: Probable prephenate dehydrogenase [NADP(+)], gene tyr1, UniProt O60078, EC 1.3.1.13
  prephenate + NADP(+) = 3-(4-hydroxyphenyl)pyruvate + CO2 + NADPH [RHEA:21640]
  Location: Cytoplasm

Pathway: L-tyrosine biosynthesis (amino-acid biosynthesis) in Schizosaccharomyces pombe (strain 972 / ATCC 24843) (Fission yeast).
